Trichloroethylene
Danio rerio, Comparative Toxicogenomics Database, MeSH D014241

Trichloroethylene results in decreased expression of mRNA:
- acin1a, bnip3, cacna1sb, col17a1b, col9a3, ctslb, dcaf8, dpep1, dpp6a, dynll2a, egfra, evx1, fam131aa, flnca, fosab, foxm1, fut7, g6pc1a.2, gabra4, ggact.3, gja3, H4C15, id2a, jund, kcnq5a, kifap3a, LRFN3, mknk2b, mkxa, mtpap, myh9a, npas1, npc1l1, nxpe3, patj, pla2g3, ppl, PRSS57, ptprja, ptprr, ros1, samd8a, scd, sdr42e2, slc12a3, slc17a7a, sobpa, tcap, tmem65, ttr, vipr1b, vsx2 (PMID 26745549)
- cdkn1a, gata4, nfe2l2b, tp53 (PMID 33524428)

Trichloroethylene results in increased expression of mRNA:
- celsr1a, cfdp1, dnah3, eme1, fam110a, il4i1, kank1a, lgals1l1, lrrc59, mblac2, nab1b, pparda, ptk6a, rorc, rpl35, sel1l, tmem115, urad (PMID 26745549)
- ccnd1, ccnd2a, cyp1b1, gstp1.1, hmox1a, nqo1, nr4a1, pcna, sod2, sox9b (PMID 33524428)

Trichloroethylene results in increased activity of protein:
- sod1, sod2 (PMID 33524428)

Trichloroethylene results in increased expression of protein:
- pcna (PMID 33524428)

Interactions in context:
- Resveratrol inhibits the reaction [Trichloroethylene results in increased expression of CCND1 mRNA] (PMID 33524428)
- Resveratrol inhibits the reaction [Trichloroethylene results in increased expression of CCND2A mRNA] (PMID 33524428)
- Resveratrol inhibits the reaction [Trichloroethylene results in decreased expression of CDKN1A mRNA] (PMID 33524428)
- Resveratrol inhibits the reaction [Trichloroethylene results in increased expression of CYP1B1 mRNA] (PMID 33524428)
- Resveratrol inhibits the reaction [Trichloroethylene results in decreased expression of GATA4 mRNA] (PMID 33524428)
- Resveratrol inhibits the reaction [Trichloroethylene results in increased expression of GSTP2 mRNA] (PMID 33524428)
- Resveratrol inhibits the reaction [Trichloroethylene results in increased expression of HMOX1A mRNA] (PMID 33524428)
- Resveratrol inhibits the reaction [Trichloroethylene results in decreased expression of NFE2L2B mRNA] (PMID 33524428)
- Resveratrol inhibits the reaction [Trichloroethylene results in increased expression of NQO1 mRNA] (PMID 33524428)
- Resveratrol inhibits the reaction [Trichloroethylene results in increased expression of NR4A1 mRNA] (PMID 33524428)
- Resveratrol inhibits the reaction [Trichloroethylene results in increased expression of PCNA mRNA] (PMID 33524428)
- Resveratrol inhibits the reaction [Trichloroethylene results in increased expression of PCNA protein] (PMID 33524428)
- Resveratrol inhibits the reaction [Trichloroethylene results in increased activity of SOD1 protein] (PMID 33524428)
- Resveratrol inhibits the reaction [Trichloroethylene results in increased activity of SOD2 protein] (PMID 33524428)
- Resveratrol inhibits the reaction [Trichloroethylene results in increased expression of SOD2 mRNA] (PMID 33524428)
- Resveratrol inhibits the reaction [Trichloroethylene results in increased expression of SOX9B mRNA] (PMID 33524428)
- Resveratrol inhibits the reaction [Trichloroethylene results in decreased expression of TP53 mRNA] (PMID 33524428)

Effects on cell and tissue processes:
- Trichloroethylene results in decreased actin filament bundle assembly, in Heart (PMID 26745549)
- Resveratrol inhibits the reaction [[Trichloroethylene affects detection of oxidative stress] which results in increased abundance of 8-Hydroxy-2'-Deoxyguanosine], in Embryo, Nonmammalian, Heart (PMID 33524428)
- Trichloroethylene affects detection of oxidative stress, in Embryo, Nonmammalian, Heart (PMID 33524428)
- [Trichloroethylene affects detection of oxidative stress] which results in increased abundance of 8-Hydroxy-2'-Deoxyguanosine, in Embryo, Nonmammalian, Heart (PMID 33524428)
- Resveratrol inhibits the reaction [Trichloroethylene affects heart development], in Embryo, Nonmammalian (PMID 33524428)
- Trichloroethylene affects heart development, in Embryo, Nonmammalian (PMID 33524428)
- Trichloroethylene results in decreased positive regulation of actin filament polymerization, in Heart (PMID 26745549)
- Trichloroethylene results in decreased positive regulation of angiogenesis, in Tissues (PMID 26745549)
- Trichloroethylene results in decreased positive regulation of mitochondrial membrane potential, in Heart (PMID 26745549)
- Resveratrol inhibits the reaction [[Trichloroethylene affects reactive oxygen species metabolic process] which results in increased abundance of Reactive Oxygen Species], in Embryo, Nonmammalian, Heart (PMID 33524428)
- Trichloroethylene affects reactive oxygen species metabolic process, in Embryo, Nonmammalian, Heart (PMID 33524428)
- [Trichloroethylene affects reactive oxygen species metabolic process] which results in increased abundance of Reactive Oxygen Species, in Embryo, Nonmammalian, Heart (PMID 33524428)
- Resveratrol inhibits the reaction [Trichloroethylene results in increased superoxide dismutase activity], in Embryo, Nonmammalian (PMID 33524428)
- Trichloroethylene results in increased superoxide dismutase activity, in Embryo, Nonmammalian (PMID 33524428)
